CYP2J2 (Homo sapiens): relations recorded in HumanCyc
Pathway Commons derived these pairs by rule from the database's reactions. Any PMIDs belong to those reactions, and may not test the pair.

CYP2J2 catalyses a step that follows the step catalysed by FAAH [PMID 7625847, 8631948, 9122178, 9822713, 9866708, 10681399 and 3 more]; FAAH2 [PMID 10681399, 17015445].